MNXR168528: reaction in the MetaNetX namespace

Reaction: (5Z,8Z,11Z,14Z)-eicosatetraenoate (MNXM1107770) + H(+) (MNXM1) + 1-heptadecanoyl-sn-glycero-3-phosphoserine (MNXM78661) = 1-heptadecanoyl-2-(5Z,8Z,11Z,14Z-eicosatetraenoyl)-sn-glycero-3-phosphoserine (MNXM78685) + H2O (WATER)
Mass and charge balanced.

The same reaction in each source database:
- Rhea 44500: 1-heptadecanoyl-2-(5Z,8Z,11Z,14Z-eicosatetraenoyl)-sn-glycero-3-phosphoserine + H2O = 1-heptadecanoyl-sn-glycero-3-phosphoserine + (5Z,8Z,11Z,14Z)-eicosatetraenoate + H(+)
